3-(4-(1,2-diphenylbut-1-enyl)phenyl)acrylic acid
Homo sapiens, Comparative Toxicogenomics Database, MeSH C087550

3-(4-(1,2-diphenylbut-1-enyl)phenyl)acrylic acid results in increased degradation of protein:
- ESR1 (PMID 19477949)

Interactions in context:
- CCND1 protein results in decreased susceptibility to 3-(4-(1,2-diphenylbut-1-enyl)phenyl)acrylic acid (PMID 19477949)
- 3-(4-(1,2-diphenylbut-1-enyl)phenyl)acrylic acid binds to and affects the folding of and results in decreased stability of and results in decreased activity of ESR1 protein (PMID 15893725)
